Set: GLYCOLIPID_DESATURATION
Species: Arabidopsis thaliana
Database: PlantGSEA
Description: glycolipid desaturation
Collection: other

Genes (12):
- ADS1 (delta 9 desaturase 1)
- ADS2 (16:0delta9 desaturase 2)
- ADS4 (Fatty acid desaturase family protein)
- AT1G06090 (Fatty acid desaturase family protein)
- AT1G06100 (Fatty acid desaturase family protein)
- AT1G06120 (Fatty acid desaturase family protein)
- AT1G06360 (Fatty acid desaturase family protein)
- AT3G15870 (Fatty acid desaturase family protein)
- FAD5 (fatty acid desaturase 5)
- FAD6 (fatty acid desaturase 6)
- FAD7 (fatty acid desaturase 7)
- FAD8 (fatty acid desaturase 8)
